Ortholog: sirohydrochlorin cobaltochelatase
KEGG ortholog K03795
Symbol: cbiX
EC: 4.99.1.3

Reactions catalysed
- Sirohydrochlorin + Cobalt ion <=> Cobalt-sirohydrochlorin + 2 H+ (R05807)

Pathways
- Porphyrin metabolism (map00860)
- Metabolic pathways (map01100)
- Biosynthesis of cofactors (map01240)

Modules
- Cobalamin biosynthesis, anaerobic, uroporphyrinogen III => sirohydrochlorin => cobyrinate a,c-diamide (M00924)

Functional classification
- Enzymes > 4. Lyases > 4.99  Other lyases > 4.99.1  Sole sub-subclass for lyases that do not belong in the other subclasses > 4.99.1.3  sirohydrochlorin cobaltochelatase

Genes in model organisms
- Synechocystis sp. PCC 6803: sll0037

Cross-references
- COG: COG2138
- GO: 0016852

References
- Yin J et al. Crystal structure of the vitamin B12 biosynthetic cobaltochelatase, CbiXS, from Archaeoglobus fulgidus. J Struct Funct Genomics 7:37-50 (2006) doi:10.1007/s10969-006-9008-x
- Raux E et al. Cobalamin (vitamin B12) biosynthesis: identification and characterization of a Bacillus megaterium cobI operon. Biochem J 335 ( Pt 1):159-66 (1998) PMID:9742225
